High-throughput cluster 44
Organism: Saccharomyces cerevisiae S288C
Source: YHTP2008, clusters from affinity purification and mass spectrometry

Subunits:
1. CDC48
2. DOA1
3. NPL4
4. SEL1
5. SHP1
6. UFD1
7. UFD2
8. YDR049W

Related known complex: Cdc48p complex